Organism: Arabidopsis thaliana
Source: PlantGSEA

Genes (15):
- AT3G05260 (NAD(P)-binding Rossmann-fold superfamily protein)
- HSD1 (hydroxysteroid dehydrogenase 1)
- OLEO4 (oleosin 4)
- E12A11 (PEBP (phosphatidylethanolamine-binding protein) family protein)
- SESA3 (seed storage albumin 3)
- PDF2.1 (Scorpion toxin-like knottin superfamily protein)
- SESA1 (seed storage albumin 1)
- GASA2 (GAST1 protein homolog 2)
- AtMT4a (plant EC metallothionein family protein)
- AT3G53040 (late embryogenesis abundant protein, putative / LEA protein)
- SESA2 (seed storage albumin 2)
- AT5G07360 (Amidase family protein)
- AT3G56350 (Iron/manganese superoxide dismutase family protein)
- SESA5 (seed storage albumin 5)
- CRU2 (cruciferin 2)

Higher level expressed in ahg1-1 (Table 3 PubmedID:17461784)

Gene list: NISHIMURA_AHG1-1_UP
The phytohormone abscisic acid (ABA) regulates physiologically important stress and developmental responses in plants. To reveal the mechanism of response to ABA, we isolated several novel ABA-hypersensitive Arabidopsis thaliana mutants, named ahg ((A) under bar ABA-(h) under bar ypersensitive (g) under bar ermination). ahg1-1 mutants showed hypersensitivity to ABA, NaCl, KCl, mannitol, glucose and sucrose during germination and post-germination growth, but did not display any significant phenotypes in adult plants. ahg1-1 seeds accumulated slightly more ABA before stratification and showed increased seed dormancy. Map-based cloning of AHG1 revealed that ahg1-1 has a nonsense mutation in a gene encoding a novel protein phosphatase 2C (PP2C). We previously showed that the ahg3-1 mutant has a point mutation in the atPP2CA gene, which encodes another PP2C that has a major role in the ABA response in seeds (Yoshida et al., 2006b). The levels of AHG1 mRNA were higher in dry seeds and increased during late seed maturation - an expression pattern similar to that of ABI5. Transcriptome analysis revealed that, in ABA-treated germinating seeds, many seed-specific genes and ABA-inducible genes were highly expressed in ahg1-1 and ahg3-1 mutants compared with the wild-type. Detailed analysis suggested differences between the functions of AHG1 and AHG3. Dozens of genes were expressed more strongly in the ahg1-1 mutant than in ahg3-1. Promoter-GUS analyses demonstrated both overlapping and distinct expression patterns in seed. In addition, the ahg1-1 ahg3-1 double mutant was more hypersensitive than either monogenic mutant. These results suggest that AHG1 has specific functions in seed development and germination, shared partly with AHG3
Authors: Liming Lai and Xijin Ge
Collection: Literature
